BLM
Organism: Homo sapiens
Identifier: P54132
Protein name: RecQ-like DNA helicase BLM

Regulation collected from pathway and interaction resources:
1. ATM (Serine-protein kinase ATM) activates BLM [NCI-PID, PhosphoPoint, PhosphoSite, REACH, SIGNOR, SPIKE, Sparser, iPTMnet, phosphoELM; PMID 11375976, 12034743, 14729972, 16199871, 16880735, 25766002, 30496191, 14643436, 17363339, 17984114, 18054789, 19238688, 20719863, 11146546]
2. ATR (Serine/threonine-protein kinase ATR) activates BLM [PhosphoSite, REACH, SIGNOR, Sparser, iPTMnet, phosphoELM; PMID 15197177, 15364958, 17363339, 17984114, 18054789, 19230642, 19238688, 20719863, 23388117, 27908669, 30496191, 11916980]
3. CHEK1 (Serine/threonine-protein kinase Chk1) activates (majority of sources) or inhibits BLM [HPRD, PhosphoSite, REACH, SIGNOR, Sparser, iPTMnet; PMID 15364958, 20719863, 25015292, 21050475, 25906194, 33777104, 26028025]
4. RMI1 (RecQ-mediated genome instability protein 1) activates BLM [HINT, IntAct, SPIKE, Wang; PMID 15775963, 20711169, 20826342, 23509288, 26496610, 35271311, 17145710]
5. TERF2 (Telomeric repeat-binding factor 2) activates BLM [HINT, HPRD, IntAct, Lit-BM-17, SPIKE, Wang; PMID 12181313, 12768206, 15229185, 19329795, 17145710]
6. TTK (Dual specificity protein kinase TTK) acts on BLM [HPRD, PhosphoSite, REACH, Sparser, iPTMnet, phosphoELM; PMID 16864798, 20719863, 22482908, 25150915]
7. CDK1 (Cyclin-dependent kinase 1) acts on BLM [NetworKIN, PhosphoSite, REACH, Sparser, iPTMnet; PMID 17570479, 20719863, 25150915]
8. FANCD2 (Fanconi anemia group D2 protein) activates BLM [HPRD, InnateDB, SPIKE; PMID 15257300, 25135477, 19622405]
9. NEK11 (Serine/threonine-protein kinase Nek11) acts on BLM [PhosphoSite, Sparser, iPTMnet; PMID 24239288, 25794620, 33777104]
10. RPA2 (Replication protein A 32 kDa subunit) inhibits BLM [HINT, SPIKE, Wang; PMID 15775963, 28506294, 17145710]
11. BRIP1 (Fanconi anemia group J protein) activates BLM [HINT, IntAct, Lit-BM-17, SIGNOR; PMID 21240188, 24895130]
12. FANCM (Fanconi anemia group M protein) activates BLM [SPIKE; PMID 20064461, 20347428]
13. GSK3B (Glycogen synthase kinase-3 beta) inhibits BLM [NetworKIN, PhosphoSite, SIGNOR, iPTMnet; PMID 17570479, 26028025]
14. MIB1 (E3 ubiquitin-protein ligase MIB1) inhibits BLM [HINT, SIGNOR; PMID 24239288, 30044990]
15. RNF8 (E3 ubiquitin-protein ligase RNF8) activates BLM [HINT, SIGNOR; PMID 23708797, 29523790]
16. TERF1 (Telomeric repeat-binding factor 1) inhibits BLM [HPRD, Lit-BM-17, SPIKE, Wang; PMID 15229185, 17145710]
17. CCNA2+CDK2 complex inhibits BLM [SIGNOR; PMID 26028025]
18. CHEK2 (Serine/threonine-protein kinase Chk2) inhibits BLM [PhosphoSite, SIGNOR, iPTMnet; PMID 26028025]
19. CUL1+FBXW7+SKP1 complex inhibits BLM [SIGNOR; PMID 26028025]
20. FANCC (Fanconi anemia group C protein) activates BLM [SPIKE; PMID 19622405]
21. H2AX+MDC1 complex activates BLM [SPIKE; PMID 18644834]
22. MSH2 (DNA mismatch repair protein Msh2) activates BLM [SIGNOR; PMID 15064730]
23. MSH2+MSH6 complex activates BLM [SIGNOR; PMID 15064730]
24. MSH6 (DNA mismatch repair protein Msh6) activates BLM [SIGNOR; PMID 15064730]
25. RNF168 (E3 ubiquitin-protein ligase RNF168) activates BLM [SIGNOR; PMID 23708797]
26. Signalling regulators without a cited paper, each acts on BLM: CDK2 [PhosphoSite, iPTMnet]
27. AR (Androgen receptor) regulates transcription of BLM [HTRIdb; PMID 20610535]
28. ESR1 (Estrogen receptor) induces transcription of BLM [PAZAR, TRRUST, DoRothEA confidence A; PMID 17268063]
29. FOXP3 (Forkhead box protein P3) regulates transcription of BLM [HTRIdb; PMID 20554955]
30. Small molecules without a cited paper, each acts on BLM: 259331, 30323, 31703, 3657, 4212, 42890, 82146 [CancerDrugsDB]
31. Phosphorylation at Thr99 by ATR [PhosphoSite, REACH, Sparser, phosphoELM; PMID 15197177, 15364958, 17363339, 17984114, 18054789, 19230642, 19238688, 20719863, 23388117, 27908669, 30496191]; ATM [KEA, NCI-PID, PhosphoSite, REACH, SIGNOR, Sparser, phosphoELM; PMID 11375976, 12034743, 14643436, 16199871, 17363339, 17984114, 18054789, 19238688, 20719863]
32. Phosphorylation at Thr122 by ATR [PhosphoSite, REACH, Sparser, phosphoELM; PMID 15197177, 15364958, 17363339, 20719863, 23388117, 30496191]; ATM [PhosphoSite, REACH, Sparser, phosphoELM; PMID 17363339, 20719863]
33. Phosphorylation at Ser144 by TTK [HPRD, PhosphoSite, REACH, Sparser, phosphoELM; PMID 20719863, 22482908, 25150915]
34. Phosphorylation at Thr171 by CDK2 [SIGNOR; PMID 26028025]; CCNA2 [SIGNOR; PMID 26028025]; GSK3B [PhosphoSite, SIGNOR; PMID 26028025]
35. Phosphorylation at Ser175 by CDK2 [PhosphoSite, SIGNOR; PMID 26028025]; CCNA2 [PhosphoSite, SIGNOR; PMID 26028025]; GSK3B [SIGNOR; PMID 26028025]
36. Phosphorylation at Thr182 by CHEK1 [PhosphoSite, SIGNOR; PMID 26028025]; CHEK2 [PhosphoSite, SIGNOR; PMID 26028025]
37. Phosphorylation at Ser338 by NEK11 [PhosphoSite, Sparser; PMID 33777104]
38. Phosphorylation at Ser502 by CHEK1 [PhosphoSite, REACH, Sparser; PMID 25015292, 25906194, 33777104]
39. Phosphorylation at Ser539 by CHEK1 [HPRD, PhosphoSite]
40. Phosphorylation at Ser646 by CHEK1 [PhosphoSite, REACH, SIGNOR, Sparser; PMID 20719863, 21050475]
41. Phosphorylation at Ser714 by CDK1 [PhosphoSite, REACH, Sparser; PMID 20719863, 25150915]
42. Phosphorylation at Thr766 by CDK1 [PhosphoSite, Sparser; PMID 20719863]
43. Phosphorylation at Ser1290 by TTK [PhosphoSite]
44. Phosphorylation at Ser1296 by TTK [HPRD, PhosphoSite, phosphoELM]
45. Binding partners, no direction known: EXO1 [BioGRID, DIP, HINT; PMID 18971343, 31153714]; MLH1 [ELM, HINT, HPRD, Lit-BM-17, SPIKE; PMID 19015241, 11325959, 11470874, 11691925, 21466675, 10783165, 12724401, 16876111]; RAD51 [BioGRID, DIP, HINT, HPRD, SPIKE; PMID 11309417, 18562274, 19956565, 11278509]; RAD51D [HPRD, IntAct, Lit-BM-17, SPIKE; PMID 12975363, 16876111]; RIF1 [HINT, IntAct; PMID 20711169, 23509288, 35271311]; RPA1 [HINT, HPRD, InnateDB, IntAct, Lit-BM-17, SPIKE; PMID 10825162, 12181313, 15775963, 15965237, 37668474, 25135477, 12724401, 24126761, 24239288, 24332808, 26474068, 17145710, 18644834]; TOP3A [HINT, HPRD, IntAct, Lit-BM-17, SPIKE; PMID 10734115, 10825162, 11470874, 15775963, 20711169, 23509288, 26496610, 35271311, 11406610, 12724401, 20360068, 24239288, 17145710, 17634560]

Intercellular roles and location: intracellular